Reaction: geranylgeranyl-diphosphate diphosphate-lyase (cyclizing, phomopsene-formimg)
KEGG reaction R13294

Equation
Geranylgeranyl diphosphate <=> Phomopsene + Diphosphate

Compounds
* Diphosphate (C00013, H4P2O7)
* Geranylgeranyl diphosphate (C00353, C20H36O7P2)
* Phomopsene (C22896, C20H32)

Enzymes
* phomopsene synthase (EC 4.2.3.222)
